Humoral innate immune signaling pathways
Drosophila as a Model Organism in Host–Pathogen Interaction Studies. Salma Younes, et al. Front Cell Infect Microbiol. 2020;10:214. PMC7324642, F2

Humoral innate immune signaling pathways. (A) Represents a schematic diagram of the Toll pathway. Gram-positive bacteria and fungi recognized by pathogen recognition receptors (PRRs) trigger the activation of this pathway. Modular serine protease (MSP) and spätzle-processing enzyme (SPE), which are regulated by several PRRs are thought to process the cleavage of the spätzle ligand into a mature spätzle that binds to the Toll receptor, initiating downstream signaling pathway that culminates in the translocation of the NFB-like transcription factors Dif and/or Dorsal into the nucleus, promoting the expression to antimicrobial peptides (AMPs) in response to infection. Serpin (Spn) tightly regulates the primary steps of this pathway to avoid exaggerated immunity. (B) Represents a schematic diagram of the IMD pathway. Gram-negative bacteria recognized by receptors of the IMD pathways like the peptidoglycan recognition protein-LC (PGRP-LC) trigger the pathway activation, promoting the formation of the IMD, FADD, and Dredd (caspase 8 homolog) complex. This in turn activates Dredd, which is thought to be involved in the cleavage of the NFB-like transcription factors Relish (Rel). This formed complex also activates Tak1 (MAP3 kinase) and the IKK complex (IRD5 and key) to phosphorylate Rel. Once translocated into the nucleus, Rel promotes the expression to AMPs in response to invading pathogens. (C) Represents a schematic diagram of the JAK/STAT pathway. The UPD ligand binds to the DOME receptor leading to its activation. The phosphorylation of JAK and DOME create docking puts for STATs recruited to the formed complex. STATs themselves become phosphorylated generating an active dimer that translocates to the nucleus, promoting effector gene expression.

Automatic matches of the figure's words to Drosophila melanogaster gene names (unchecked): imd, Msp, dome, Spn, SPE, Fadd, Dredd, Tak1, key, Rel
Automatic matches of the figure's words to Homo sapiens gene names (unchecked): SPN, FADD, REL
Automatic matches of the figure's words to Mus musculus gene names (unchecked): Tol1, Spn, Fadd, Rel
